MNXR123115: RXN0-2181.ce

Reaction: Fe(III)-enterobactin (MNXM730708) [side 1] = Fe(III)-enterobactin (MNXM730708) [side 2]
Mass and charge balanced. Transport between compartments.
Compounds:
- Fe(III)-enterobactin (MNXM730708; chebi:28199), C30H21FeN3O15, charge -3, SMILES O=C1N[C@H]2COC(=O)[C@@H]3COC(=O)[C@H](COC2=O)NC(=O)C2=C4O[Fe-3]56(OC7=CC=CC1=C7O5)(OC1=CC=CC(=C1O6)C(=O)N3)OC4=CC=C2

The same reaction in each source database:
- MetaCyc RXN0-2181: iron(III)-enterobactin complex [outside] => iron(III)-enterobactin complex [inside]
- ModelSEED rxn28564 (RXN0-2181.ce): ferric enterobactin [outside] = ferric enterobactin [inside]
